ZDB-PUB-180227-2
Organism: Danio rerio
Type: Gene Ontology causal activity model

Steps, upstream to downstream:
1. activity of fbl [mutant phenotype: PMID 29477341]
   is causally upstream of or within step 2 (neurogenesis) [mutant phenotype: PMID 29477341]
2. neurogenesis
   occurs in: retina [PMID 29477341]
3. activity of fbl [mutant phenotype: PMID 29477341]
   is causally upstream of or within step 4 (neurogenesis) [mutant phenotype: PMID 29477341]
4. neurogenesis
   occurs in: optic tectum [PMID 29477341]

Gene products: fbl